Organism: Homo sapiens
Assembly: Homodimer

Components:
calcium(2+) (CHEBI:29108), 4 copies
S100A8 (Protein S100-A8, UniProt P05109), 2 copies

PDB structures: 5hlo, 5hlv
Evidence: physical interaction evidence used in manual assertion (ECO:0000353); wwpdb:1mr8
References: PMID 22489132, PMID 27251136

Complex: S100A8 complex
Complex Portal accession: CPX-42

Homodimer, stabilised by Ca2+ binding. Binds to toll-like receptor 4 (TLR4).

Properties: There are two EF-hand motifs per monomer and each EF-hand binds one Ca2+ with a different affinity, the affinity of the C-terminal EF-hand being stronger than that of the N-terminal EF-hand.S100A8 additionally binds two zinc ions per homodimer, through two symmetrical, all-His tetracoordination sites which stabilizes it in a tetrameric conformation by tightening the dimer-dimer interface.

Gene Ontology: S100A8 complex (GO:1990661); regulation of Toll signaling pathway (GO:0034121); Toll-like receptor 4 binding (GO:0035662)